Adenylate kinase 2, mitochondrial (gene AK2, UniProt P08166, BMDBP01156)

Organism: Bos taurus
Type: enzyme
EC: 2.7.4.3
General function: Nucleotide transport and metabolism
Specific function: Catalyzes the reversible transfer of the terminal phosphate group between ATP and AMP. Plays an important role in cellular energy homeostasis and in adenine nucleotide metabolism. Adenylate kinase activity is critical for regulation of the phosphate utilization and the AMP de novo biosynthesis pathways. Plays a key role in hematopoiesis.

Associated metabolites
ADP